MNXR114416: reaction in the MetaNetX namespace

Reaction: UDP + Bacteriohopanetetrol-acetylglucosamine + H(+) = UDP-N-acetyl-alpha-D-glucosamine + bacteriohopane-32,33,34,35-tetrol
Mass and charge balanced.

The same reaction in each source database:
- KEGG R11115: Bacteriohopanetetrol + UDP-N-acetyl-alpha-D-glucosamine <=> Bacteriohopanetetrol-acetylglucosamine + UDP
